Traf1 (MGI:MGI:101836)
GO-CAM causal activity model. Organism: Mus musculus.

Annotated activities:
- Traf1 has protein binding; input Traip [physical interaction: PMID 9104814]